DMTF1
Organism: Homo sapiens
Identifier: Q9Y222
Protein name: Cyclin-D-binding Myb-like transcription factor 1

Regulation collected from pathway and interaction resources:
1. Signalling regulators without a cited paper, each activates DMTF1: FOS, FOSL1, JUN, JUNB [Wang]
2. hsa-miR-15a-5p targets the mRNA of DMTF1 [miRTarBase, miRecords; PMID 15131085]
3. Binding partners, no direction known: ATF7IP [HPRD, SPIKE; PMID 15231748]

Intercellular roles and location: intracellular